DMAP1: pathway-derived functional interactions
Reactome functional interaction network. Organism: Homo sapiens.

DMAP1 acts on [catalysis] H4C1.
DMAP1 is acted on by [expression control] GABPA.
DMAP1 is functionally linked, without direction, to [same complex] ACTB, ACTL6A, BRD8, EP400, EPC1, ING3, KAT5, MEAF6, MORF4L1, MORF4L2, MRGBP, RUVBL1, RUVBL2, TRRAP, VPS72, YEATS4.